SBML model, repository soli/trap-spaces-as-siphons: T-LGL Survival Network 2008 (part 1 of 2)

Publication: PMID 18852469

T cell large granular lymphocyte (T-LGL) leukemia features a clonal expansion of antigen-primed, competent, cytotoxic T lymphocytes (CTL). To systematically understand signaling components that determine the survival of CTL in T-LGL leukemia, we constructed a T-LGL survival signaling network by integrating the signaling pathways involved in normal CTL activation and the known deregulations of survival signaling in leukemic T-LGL. This network was subsequently translated into a predictive, discrete, dynamic model. Our model suggests that the persistence of IL-15 and PDGF is sufficient to reproduce all known deregulations in leukemic T-LGL. This finding leads to the following predictions: (i) Inhibiting PDGF signaling induces apoptosis in leukemic T-LGL. (ii) Sphingosine kinase 1 and NF?B are essential for the long-term survival of CTL in T-LGL leukemia. (iii) NF?B functions downstream of PI3K and prevents apoptosis through maintaining the expression of myeloid cell leukemia sequence 1. (iv) T box expressed in T cells (T-bet) should be constitutively activated concurrently with NF?B activation to reproduce the leukemic T-LGL phenotype. We validated these predictions experimentally. Our study provides a model describing the signaling network involved in maintaining the long-term survival of competent CTL in humans. The model will be useful in identifying potential therapeutic targets for T-LGL leukemia and generating long-term competent CTL necessary for tumor and cancer vaccine development.

Compartments: extracellular; cytosol

Species
- IFN: symbol S_3; in extracellular; fixed. External Activator in the 2008 T-LGL Survival Signaling Network
- CD45: symbol S_26; in extracellular; fixed. Protein Tyrosine Phosphatase, receptor type, C UniProt ID: P08575
- Stimuli2: symbol S_33; in extracellular; fixed. External activator in the 2008 T-LGL Survival Signaling Network
- IL15: symbol S_44; in extracellular; fixed. External activator in the 2008 T-LGL Survival Signaling Network
- Stimuli: symbol S_45; in extracellular; fixed. External activator in the 2008 T-LGL Survival Signaling Network
- PDGF: symbol S_51; in extracellular; fixed. External activator in the 2008 T-LGL Survival Signaling Network
- TAX: symbol S_57; in extracellular; fixed. External activator in the 2008 T-LGL Survival Signaling Network
- CTLA4: symbol S_1; in cytosol; initial 0; levels 0-1. cytotoxic T-lymphocyte-associated protein 4 UniProt AccessionID: P16410 Gene Name: CTLA4
- Cytoskeleton_signaling: symbol S_2; in cytosol; initial 0; levels 0-1. Indication of the cellular activities
- NFKB: symbol S_4; in cytosol; initial 0; levels 0-1. nuclear factor of kappa light polypeptide gene enhancer in B-cells 1 & RELA
- LCK: symbol S_5; in cytosol; initial 0; levels 0-1. lymphocyte specific Src-family protein tyrosine kinase p56lck UniProt ID: P06239 Gene Name: LCK
- Proliferation: symbol S_6; in cytosol; initial 0; levels 0-1. Cell Event [1]
- SOCS: symbol S_7; in cytosol; initial 0; levels 0-1. Cytokine inducible SH2-containing protein [Homo sapiens (human)]
- IL2RBT: symbol S_8; in cytosol; initial 0; levels 0-1. transcript of interleukin 2 receptor, beta; presence of the interleukin 2 low affinity receptor complex; also response to interleukin 15
- Fas: symbol S_9; in cytosol; initial 0; levels 0-1. Fas (TNF receptor superfamily, member 6) Uniprot ID: P25445
- Ceramide: symbol S_10; in cytosol; initial 0; levels 0-1. Ceramide, a small molecule for more info: http://www.ncbi.nlm.nih.gov/mesh/68002518
- NFAT: symbol S_11; in cytosol; initial 0; levels 0-1. nuclear factor of activated T-cells, cytoplasmic, calcineurin-dependent (NFAT homolog)
- IFNG: symbol S_12; in cytosol; initial 0; levels 0-1. Interferon, gamma [Homo sapiens(human)] UniProt Accession ID: P01579 Gene
- PI3K: symbol S_13; in cytosol; initial 0; levels 0-1. PIK3CA = phosphoinositide-3-kinase, catalytic, alpha polypeptide UniProt ID: P42336
- TCR: symbol S_14; in cytosol; initial 0; levels 0-1. Zeta-chain (TCR) associated protein kinase 70kDa [Homo sapiens(human)]
- PDGFR: symbol S_15; in cytosol; initial 0; levels 0-1. platelet-derived growth factor receptor, alpha polypeptide UniProt AccessionID: P09619
- IL2: symbol S_16; in cytosol; initial 0; levels 0-1. Interleukin 2 [Homo sapiens (human)]
- FasL: symbol S_17; in cytosol; initial 0; levels 0-1. Fas ligand (TNF superfamily, member 6) UniProt Accession ID: P48023
- JAK: symbol S_18; in cytosol; initial 0; levels 0-1. Janus kinase 1 (a protein tyrosine kinase) UniProt AccessionID: P23458 Janus kinase 2 (a protein tyrosine kinase) UniProt AccessionI
- IL2RA: symbol S_19; in cytosol; initial 0; levels 0-1. Formation of the interleukin 2 high affinity receptor complex with the interleukin 2 receptor: alpha, beta, gamma
- IFNGT: symbol S_20; in cytosol; initial 0; levels 0-1. transcript of interferon, gamma
- FasT: symbol S_21; in cytosol; initial 0; levels 0-1. transcript of Fas (TNF receptor superfamily, member 6)
- BID: symbol S_22; in cytosol; initial 0; levels 0-1. BH3 interacting domain death agonist [Homo sapiens (human)] UniProt Accession ID: P55957
- PLCG1: symbol S_23; in cytosol; initial 0; levels 0-1. Phospholipase C, gamma 1 UniProt Accession ID: Q4LE43
- GZMB: symbol S_24; in cytosol; initial 0; levels 0-1. Granzyme B (granzyme 2, cytotoxic T-lymphocyte-associated serine esterase 1) [Homo sapiens (human)]
- FYN: symbol S_25; in cytosol; initial 0; levels 0-1. FYN oncogene related to SRC, FGR, YES
- IL2RAT: symbol S_27; in cytosol; initial 0; levels 0-1. transcript of interleukin 2 recoptor, alpha
- ZAP70: symbol S_28; in cytosol; initial 0; levels 0-1. zeta-chain (TCR) associated protein kinase 70kDa
- TPL2: symbol S_29; in cytosol; initial 0; levels 0-1. Mitogen-activated protein kinase kinase kinase 8 [Homo sapiens (human)] UniProt Accession ID: P41279
- CREB: symbol S_30; in cytosol; initial 0; levels 0-1. cAMP responsive element binding protein 1 Cyclic AMP-responsive element-binding protein 1 UniProt ID: P16220 Gene Name: CREB1
- BclxL: symbol S_31; in cytosol; initial 0; levels 0-1. Bcl-2-like protein 1 (BCL2L1) UniProt Accession ID: Q07817 B-cell CLL/lymphoma2 (BCL2) UniProt Accession ID: P10415
- Apoptosis: symbol S_32; in cytosol; initial 0; levels 0-1. Cell death
- MCL1: symbol S_34; in cytosol; initial 0; levels 0-1. myeloid cell leukemia sequence 1 (BCL2-related) UniProt AccessionID: Q07820 For more info:
- SPHK1: symbol S_35; in cytosol; initial 0; levels 0-1. sphingosine kinase 1 UniProt AccessionID: Q9NYA1 Fore more info: http://www.ncbi.nlm.nih.gov/mesh/67022648
- ERK: symbol S_36; in cytosol; initial 0; levels 0-1. From the paper [1]: MAPK1 = mitogen-activated protein kinase 1 UniProt ID: P28482 Gene Name: MAPK1 Gene ID: 5594 MAPK3 = mitogen-activated protein kinase 3
- GPCR: symbol S_37; in cytosol; initial 0; levels 0-1. G protein coupled receptors (mouse) UniProt AccessionID: P35413
- DISC: symbol S_38; in cytosol; initial 0; levels 0-1. Death inducing signaling complex UniProt AcessionID: O14763 For more info: http://www.ncbi.nlm.nih.gov/mesh/?term=death+inducing+signaling+complex
- MEK: symbol S_39; in cytosol; initial 0; levels 0-1. mitogen-activated protein kinase kinase 1 MAP2K5: UniProt Accession ID: Q13163 MAP2K6: UniProt Accession ID: P52564 MAP2K3: UniProt Accession ID: P467
- P27: symbol S_40; in cytosol; initial 0; levels 0-1. cyclin-dependent kinase inhibitor 2B (CDKN2B) UniProt Accession ID: P42772 cyclin-dependent kinase inhibitor 1A (CDKN1A) UniProt Accession ID: Q6FI05 cyclin-dependent kinase inhibitor 1B (CDKN1B) UniProt
- P2: symbol S_41; in cytosol; initial 0; levels 0-1. T cell activation signal stimulation
- SMAD: symbol S_42; in cytosol; initial 0; levels 0-1. small mothers against decapentaplegic 2 UniProt AccessionID: Q15796
- FLIP: symbol S_43; in cytosol; initial 0; levels 0-1. FLICE inhibitory protein/ CASP8 and FADD-like apoptosis regulator For more info:
- STAT3: symbol S_46; in cytosol; initial 0; levels 0-1. signal transducer and activator of transcription 3 (acute-phase response factor) (STAT3) UniProt Accession ID: P40763 Gene Name: STAT3 Gene ID: 6774 signal tra
- RANTES: symbol S_47; in cytosol; initial 0; levels 0-1. CCL5 chemokine (C-C motif) ligand 5 RANTES Overexpression; elevation in patient sera 9 UniProt AccessionID: P13501 CCL3 chemokine (C-C motif) ligand 3 MIP-1-alp
- Caspase: symbol S_48; in cytosol; initial 0; levels 0-1. Caspase3, Apoptosis cysteine related peptidase UniProt Accession ID: P42574
- IAP: symbol S_49; in cytosol; initial 0; levels 0-1. baculoviral IAP repeat-containing 2 (BIRC2) UniProt Accession ID: Q13490 baculoviral IAP repeat-containing 3 (BIRC3) UniProt Accession ID: Q13489 baculoviral IAP repeat-containing 4 (BIRC4)